Olfr1352 (MGI:MGI:3031186)
GO-CAM causal activity model. Organism: Mus musculus.

Annotated activities:
- Or7a36 acts causally upstream of or within sensory perception of smell [PMID 14611657]
- Or7a36 acts causally upstream of or within G protein-coupled receptor signaling pathway [PMID 14611657]
- Or7a36 has olfactory receptor activity [PMID 14611657]
Other statements:
- Or7a36 (located in membrane) [PMID 14611657]